Text mining of the figure suggests these Homo sapiens genes: SRC, EGF, PTK2, EGFR

Caption: The scheme of the Arecoline-transactivated EGFR/c-Src/FAK pathway through mAChR3 for stimulating lung cancer cell migration. Arecoline stimulates MMP activity via mAChR3 to cleave EGF-like ligand and then subsequently trigger the EGFR/c-Src/FAK signaling cascade that stimulates lung cancer cell migration.
Paper: Arecoline Promotes Migration of A549 Lung Cancer Cells through Activating the EGFR/Src/FAK Pathway. Chih-Hsiang Chang, et al. Toxins (Basel). 2019 Apr;11(4):185. PMC6521018, F6
Pathway figure: The scheme of the Arecoline-transactivated EGFR/c-Src/FAK pathway through mAChR3 for stimulating lung cancer cell migration
